Organism: Escherichia coli K-12 MG1655
Source: RegulonDB 14.5
Location: 4190735-4196099, reverse strand
Promoter sequences: the transcription start is the capital letter

Genes in order:
1. thiC (b3994): phosphomethylpyrimidine synthase
2. thiE (b3993): thiamine phosphate synthase
3. thiF (b3992): sulfur carrier protein ThiS adenylyltransferase
4. thiS (b4407): sulfur carrier protein ThiS
5. thiG (b3991): 1-deoxy-D-xylulose 5-phosphate:thiol sulfurtransferase
6. thiH (b3990): 2-iminoacetate synthase

Transcription units:
- thiC, thiE, thiF, thiS, thiG, thiH, from promoter thiCp, start -182 from thiC, sequence tcctgcttgagttctgcgctgttaacgcgtaatttacattcaatgccccatttgcggggcTaatttcttgtcggagtgcct. Unrated evidence, PMID 10082377, 8432721.

Operon: thiCEFSGH
